Ganglioside GD1a(NeuAc/NeuGc)(t18:0)
====================================

SwissLipids class SLM:000758409.
Synonyms: N-acetyl-alpha-neuraminosyl-(2->3)-beta-D-galactosyl-(1->3)-N-acetyl-beta-D-galactosaminyl-(1->4)-[alpha-N-glycoloylneuraminosyl-(2->3)]-beta-D-galactosyl-(1->4)-beta-D-glucosyl-(1<->1')-ceramide(t18:0)(2-)
Parent class: N-acetyl-alpha-neuraminosyl-(2->3)-beta-D-galactosyl-(1->3)-N-acetyl-beta-D-galactosaminyl-(1->4)-[alpha-N-glycoloylneuraminosyl-(2->3)]-beta-D-galactosyl-(1->4)-beta-D-glucosyl-(11')-ceramide(2-)
Formula: C67H113N4O41R
SMILES: [C@@]1(O[C@H]2[C@H]([C@H](O[C@H]([C@@H]2O)O[C@@H]3[C@H](O[C@@H](OC[C@@H]([C@@H]([C@@H](CCCCCCCCCCCCCC)O)O)NC(=O)*)[C@@H]([C@H]3O)O)CO)CO)O[C@H]4[C@@H]([C@H]([C@@H](O)[C@H](O4)CO)O[C@@H]5O[C@@H]([C@@H]([C@@H]([C@H]5O)O[C@]6(O[C@]([C@@H]([C@H](C6)O)NC(C)=O)([C@@H]([C@@H](CO)O)O)[H])C([O-])=O)O)CO)NC(C)=O)(O[C@]([C@H](NC(=O)CO)[C@H](C1)O)([C@@H]([C@H](O)CO)O)[H])C([O-])=O
ChEBI: CHEBI:142033
Lipid structures in the class: 85